Reaction: CMP + 1,2-ditetradec-7-enoyl-sn-glycerol 3-phosphate = CDP-1,2-ditetradec-7-enoylglycerol + H2O
Not balanced or not checked.

The same reaction in each source database:
- ModelSEED: H2O + CDP-1,2-ditetradec-7-enoylglycerol = CMP + H+ + 1,2-ditetradec-7-enoyl-sn-glycerol 3-phosphate

Names: CDP-Diacylglycerol pyrophostatase (n-C14:1); CDAPPA141; CDP-diacylglycerol diphosphatase
EC numbers: 3.6.1.26 (CDP-diacylglycerol diphosphatase)
Source identifiers: ModelSEED rxn08201
MetaNetX MNXR153149
